inpp5f, inositol polyphosphate-5-phosphatase F (Danio rerio)
============================================================

Lipid-related gene in the LIPID MAPS Proteome Database (LMP012157). Gene ID 570007. UniProt A8E7C5.

Synonyms: im:7143897; si:dkey-192p21.1
Alternate names: phosphatidylinositide phosphatase SAC2; inositol polyphosphate 5-phosphatase F; sac domain-containing inositol phosphatase 2; sac domain-containing phosphoinositide 5-phosphatase 2
EC Number: 3.1.3.-
GO function: phosphoric ester hydrolase activity (IEA)
Domains: Inositol_phosphatase; SAC domain